UDP-N-acetyl-alpha-D-glucosamine biosynthesis in Haemophilus influenzae (strain 86-028NP)

Class: Nucleotide-sugar biosynthesis

Sub-pathway: N-acetyl-alpha-D-glucosamine 1-phosphate from alpha-D-glucosamine 6-phosphate (route II)
Step 2 of 2: Bifunctional protein GlmU, gene glmU (NTHI0762), UniProt Q4QMS5, EC 2.7.7.23, 2.3.1.157
  alpha-D-glucosamine 1-phosphate + acetyl-CoA = N-acetyl-alpha-D-glucosamine 1-phosphate + CoA + H(+) [RHEA:13725]
  N-acetyl-alpha-D-glucosamine 1-phosphate + UTP + H(+) = UDP-N-acetyl-alpha-D-glucosamine + diphosphate [RHEA:13509]
  Cofactors: Mg(2+)
  Location: Cytoplasm
  Evidence for the pathway: by sequence model

Sub-pathway: UDP-N-acetyl-alpha-D-glucosamine from N-acetyl-alpha-D-glucosamine 1-phosphate
Step 1 of 1: Bifunctional protein GlmU, gene glmU (NTHI0762), UniProt Q4QMS5, EC 2.7.7.23, 2.3.1.157
  alpha-D-glucosamine 1-phosphate + acetyl-CoA = N-acetyl-alpha-D-glucosamine 1-phosphate + CoA + H(+) [RHEA:13725]
  N-acetyl-alpha-D-glucosamine 1-phosphate + UTP + H(+) = UDP-N-acetyl-alpha-D-glucosamine + diphosphate [RHEA:13509]
  Cofactors: Mg(2+)
  Location: Cytoplasm
  Evidence for the pathway: by sequence model
